SIRTI 1 pathway
Role of Lnc-RNAs in the Pathogenesis and Development of Diabetic Retinopathy. Sofia Perisset, et al. Int J Mol Sci. 2023 Sep;24(18):13947. PMC10531058, F2

The SIRTI 1 pathway. Role of Lnc-RNAs MEG3, CPWNP2A, H19 and SNHG7.

Candidate Homo sapiens genes, from OCR of the figure and alias matching: MIR579, H19, MEG3, MIR34A, SIRT1, MIR543, SNHG7, FOXO1
